Pathway figure: Small Nucleolar Derived RNAs as Regulators of Human Cancer
Paper: Small Nucleolar Derived RNAs as Regulators of Human Cancer. Alexander Bishop Coley, et al. Biomedicines. 2022 Aug;10(8):1819. PMC9404758, F1

Caption: sdRNAs arise from full-length snoRNAs. (A) C/D box snoRNA structure and accessory proteins. (Left) The C/D box snoRNA consists of a 5′ C box (RUGAUGA) motif, a 3′ D box (CUGA) motif, and the C’ and D’ boxes located internally. Antisense domains identify target rRNAs (red) via complementarity. (Right) The C/D box snoRNP complex consists of NOP56, NOP58, 15.5 K, and fibrillarin proteins [,,]. (B) H/ACA box snoRNA structure and accessory proteins. (Left) The H/ACA box snoRNA consists of a 3′ ACA box (ACANNN, N = any nt) and two hairpins that target rRNA (red) linked by an H box (ANANNA, N = any nt). (Right) The H/ACA box snoRNP complex consists of NHP2, NOP10, GAR1, and dyskerin proteins [,,]. (C) sdRNA biogenesis and function. Biogenesis of Argonaute 2 (AGO2)-associating sno-derived RNAs (sdRNAs) Full length small-nucleolar RNAs (snoRNAs) are generated either as products of transcription or splicing [,,,]. snoRNAs produced by transcription can give rise to microRNA-like sdRNAs which are specifically excised from parent snoRNA transcripts by employment of the classical microRNA (miRNA) processing pathway. This occurs by processing of parent snoRNAs into smaller transcripts by the microprocessor complex which consists of Drosha Ribonuclease III (DROSHA) and DiGeorge syndrome critical region 8 (DGCR8). The intermediate snoRNA then undergoes cytoplasmic exportation via exportin 5 (XPO5). Following this, the smaller cytoplasmic snoRNA is processed by Dicer RNase III endonuclease (DICER) to generate the mature sdRNA which associates with AGO2, leading to the formation of the RNA-induced Silencing Complex (RISC). Similar to miRNAs, these sdRNAs function in post-transcriptional gene suppression by antisense binding to target mRNA transcripts within RISC []. That said, snoRNAs produced by splicing can also enter the classical miRNA processing pathway. Spliced snoRNAs, however, can bypass processing from DROSHA/DGCR8 and/or DICER as a result of trafficking to the nucleolus and subsequent processing by the fibrillarin complex followed by cytoplasmic export via a transporter belonging to the Exportin (XPO) family of proteins []. Biogenesis of PIWI-associated RNA (piRNA) like sdRNAs Spliced snoRNAs which arrive at the nucleolus for fibrillarin processing can be trafficked into Yb bodies via Nuclear RNA Export Factor (NXF1)/ Nuclear Transport Factor 2 Like Export Factor 1 (NXT1) where the 3′ end is cleaved by Zucchini (ZUC) and subsequently degraded. The remaining transcript is processed further within the Yb body by the papi-dependent trimmer. Following this, HEN1 double-stranded RNA binding protein binds at the 3′ end of the transcript where it adds a methyl group, generating a mature piRNA/PIWI complex which is exported to the cytoplasm. This piRNA/PIWI complex can then be shuttled back into the nucleus where it functions to inhibit transcription [,].
